Pathway: L-arginine biosynthesis
Organism: Postia placenta (strain ATCC 44394 / Madison 698-R) (Brown rot fungus) (Poria monticola)

Class: Amino-acid biosynthesis

Sub-pathway: L-ornithine and N-acetyl-L-glutamate from L-glutamate and N(2)-acetyl-L-ornithine (cyclic)
Step 1 of 1: Arginine biosynthesis bifunctional protein ArgJ, mitochondrial, gene POSPLDRAFT_134690, UniProt B8PH83, EC 2.3.1.35, 2.3.1.1
  N(2)-acetyl-L-ornithine + L-glutamate = N-acetyl-L-glutamate + L-ornithine [RHEA:15349]
  L-glutamate + acetyl-CoA = N-acetyl-L-glutamate + CoA + H(+) [RHEA:24292]
  Location: Mitochondrion matrix
  Function: Catalyzes two activities which are involved in the cyclic version of arginine biosynthesis: the synthesis of acetylglutamate from glutamate and acetyl-CoA, and of ornithine by transacetylation between acetylornithine and glutamate.
  Evidence for the pathway: by sequence model

Sub-pathway: N(2)-acetyl-L-ornithine from L-glutamate
Step 1 of 4: Arginine biosynthesis bifunctional protein ArgJ, mitochondrial, gene POSPLDRAFT_134690, UniProt B8PH83, EC 2.3.1.35, 2.3.1.1
  N(2)-acetyl-L-ornithine + L-glutamate = N-acetyl-L-glutamate + L-ornithine [RHEA:15349]
  L-glutamate + acetyl-CoA = N-acetyl-L-glutamate + CoA + H(+) [RHEA:24292]
  Location: Mitochondrion matrix
  Function: Catalyzes two activities which are involved in the cyclic version of arginine biosynthesis: the synthesis of acetylglutamate from glutamate and acetyl-CoA, and of ornithine by transacetylation between acetylornithine and glutamate.
  Evidence for the pathway: by sequence model
